Enoylpimeloyl-[acp] methyl ester (cpd31068) in ModelSEED biochemistry

formula C8H11O3RS, charge 0, mass 0.0; SMILES *SC(=O)/C=C/CCCC(=O)OC

Synonyms: Enoylpimeloyl-[acyl-carrier protein] methyl ester

KEGG C20378

Formed in:
- 3-Hydroxypimeloyl-[acp] methyl ester <=> H2O + Enoylpimeloyl-[acp] methyl ester (rxn40020)
Consumed in:
- NADPH + H+ + Enoylpimeloyl-[acp] methyl ester <=> NADP + Pimelyl-[acyl-carrier protein] methyl ester (rxn40021)